Combination therapy in metastatic hormone-sensitive prostate cancer: is three a crowd?
Combination therapy in metastatic hormone-sensitive prostate cancer: is three a crowd?. Ian D. Davis. Ther Adv Med Oncol. 2022;14:17588359221086827. PMC8969504, F1

Overview of the androgen receptor signalling pathway. Some of the points where inhibitory agents mediate activity are shown in red.Modified from Feldman and Feldman with permission.

Candidate Homo sapiens genes, from OCR of the figure and alias matching: SHBG, AR, HSP90B2P, ITGA2B, NCOA4, KLK3, PLAG1, PROS1, NPEPPS, PSAT1
